AMMECR1L (Homo sapiens): relations recorded in Comparative Toxicogenomics Database

AMMECR1L is affected by 2-methylcholine [PMID 21179406]; FR900359 [PMID 37730182]; Lactic Acid [PMID 30851411]; Resveratrol [PMID 23557933]; Silver [PMID 26014281]; Zinc deficiency [PMID 18593933]; acrolein [PMID 32699268]; all-trans-retinoic acid [PMID 23724009, 33167477]; alpha-pinene [PMID 32699268]; caffeine [PMID 35688186]; copper(II) sulfate [PMID 19549813]; cyclosporin A [PMID 20106945, 25562108]; doxorubicin [PMID 29803840]; gallic acid [PMID 34408198]; hydrogen peroxide [PMID 21179406]; melphalan [PMID 22363485]; ozone [PMID 32699268]; paracetamol [PMID 22230336]; phenobarbital [PMID 19159669, 23091169]; urethane [PMID 28818685]; valproic acid [PMID 17963808, 25979313, 29154799]; volatile organic compound [PMID 32699268].